Complex: WASH complex
Organism: Homo sapiens
Source: CORUM
Cell line: HeLa cells; Jurkat T cell lysates
Purification: affinity chromatography technology
Reference: PMID 20498093
Synonyms: WASH regulatory complex (SHRC)
Functions: endosomal transport; vesicle scission
Disease: Strumpellin is mutated in the human disease hereditary spastic paraplegia (OMIM:603563). WASH is a member of the Wiskott-Aldrich syndrome protein family (WASP).

Subunits (5):
- WASHC1 (WASH complex subunit 1): WASH complex subunit 1
- WASHC3 (WASH complex subunit 3): WASH complex subunit 3
- WASHC4 (WASH complex subunit 4): WASH complex subunit 4
- WASHC5 (WASH complex subunit 5): WASH complex subunit 5
- WASHC2C (WASH complex subunit 2C): WASH complex subunit 2C
